Ncapg2 (MGI:MGI:1923294)
GO-CAM causal activity model. Organism: Mus musculus.

Annotated activities:
- Ncapg2 acts causally upstream of or within inner cell mass cell proliferation [PMID 14729962]
- Ncapg2 has protein binding; input Tal1 [PMID 14729962]
Other statements:
- Ncapg2 (part of condensin complex (part of oocyte)) [PMID 21795393]